# [125I]NDP-MSH
Type: peptide

Targets:
- MC1 receptor [MC1R] (agonist, full agonist; pKd 9.5; human; PMID 15840392)
- MC3 receptor [MC3R] (agonist, full agonist; pKd 9.7; human; PMID 15840392)
- MC4 receptor [MC4R] (agonist, full agonist; pKd 8.4-8.9; human; PMID 15840392, 7774675)
- MC5 receptor [MC5R] (agonist, full agonist; pKd 8.6; human; PMID 15840392)